EC 1.2.1.73: sulfoacetaldehyde dehydrogenase (BRENDA)
Reaction: 2-sulfoacetaldehyde + H2O + NAD+ = Sulfoacetate + NADH + 2 H+
Class: Oxidoreductases > Acting on the aldehyde or oxo group of donors > With NAD+ or NADP+ as acceptor
Synonyms: More, NAD-coupled sulfoacetaldehyde dehydrogenase, SafD
KEGG pathways: Taurine and hypotaurine metabolism
MetaCyc pathways: sulfoacetaldehyde degradation II

Protein:
- Rhodopseudomonas palustris, Rhodopseudomonas palustris CGA009 [Weinitschke 2005, Denger 2004]
- formerly Oceanospirillum sp., CCUG 52065, a marine gammaproteobacterium, strain MED92, gene safD encoding an inducible enzyme; Neptuniibacter caesariensis [Krejcik 2008]

Natural substrates and products:
- the organism assimilates taurine-nitrogen and excrete sulfoacetate. The pathway involved an ABC transporter, taurine:pyruvate aminotransferase, a sulfoacetaldehyde dehydrogenase, and exporter(s) of sulfoacetate, overview; Neptuniibacter caesariensis [Krejcik 2008]
- 2-sulfoacetaldehyde + H2O + NAD+ -> sulfoacetate + NADH + H+; Rhodopseudomonas palustris, Rhodopseudomonas palustris CGA009, Neptuniibacter caesariensis [Weinitschke 2005, Krejcik 2008]
- 2-sulfoacetaldehyde + H2O + NAD+ -> sulfoacetate + NADH + H+ (sulfoacetaldehyde is derived from taurine by taurine dehydrogenase, overview); Rhodopseudomonas palustris, Rhodopseudomonas palustris CGA009 [Denger 2004]

Substrates and products:
- 2-sulfoacetaldehyde + H2O + NAD(P)+ -> sulfoacetate + NAD(P)H + H+ (NAD+ is the highly preferred cofactor); Rhodopseudomonas palustris, Rhodopseudomonas palustris CGA009 [Weinitschke 2005]
- 2-sulfoacetaldehyde + H2O + NAD(P)+ -> sulfoacetate + NAD(P)H + H+ (the enzyme is specific for sulfoacetaldehyde, NAD+ is the highly preferred cofactor to NADP+); Neptuniibacter caesariensis [Krejcik 2008]
- 2-sulfoacetaldehyde + H2O + NAD+ -> sulfoacetate + NADH + H+; Rhodopseudomonas palustris, Rhodopseudomonas palustris CGA009 [Denger 2004]

Cofactors:
- NAD+; Rhodopseudomonas palustris [Denger 2004]
- NAD+ (highly preferred cofactor); Rhodopseudomonas palustris, Neptuniibacter caesariensis [Weinitschke 2005, Krejcik 2008]
- NADP+ (low activity); Rhodopseudomonas palustris [Weinitschke 2005]
- NADP+ (low activity and inhibition at higher concentration); Neptuniibacter caesariensis [Krejcik 2008]

Metals and ions:
- Mg2+; Rhodopseudomonas palustris, Neptuniibacter caesariensis [Weinitschke 2005, Denger 2004, Krejcik 2008]

Inhibitors (-):
- NADP+ (low activity an inhibition at higher concentration); Neptuniibacter caesariensis [Krejcik 2008]

KM:
- 0.026 mM for 2-sulfoacetaldehyde (pH 9.0, 22°C); Rhodopseudomonas palustris [Weinitschke 2005]
- 0.092 mM for NAD+ (pH 9.0, 22°C); Rhodopseudomonas palustris [Weinitschke 2005]
- 0.12 mM for NAD+ (pH 9.0, 22°C); Neptuniibacter caesariensis [Krejcik 2008]
- 0.49 mM for Sulfoacetaldehyde (pH 9.0, 22°C); Neptuniibacter caesariensis [Krejcik 2008]
- 12 mM for NADP+ (pH 9.0, 22°C); Rhodopseudomonas palustris [Weinitschke 2005]
- 4.5 mM for NADP+ (pH 9.0, 22°C); Neptuniibacter caesariensis [Krejcik 2008]

Specific activity:
- 1.7 µmol/min/mg (purified enzyme); Rhodopseudomonas palustris [Weinitschke 2005]

Localisation:
- cytoplasm; Neptuniibacter caesariensis [Krejcik 2008]

Source tissue:
- cell culture (growth with taurine (2-aminoethanesulfonate) as the sole source of combined nitrogen under aerobic conditions); Rhodopseudomonas palustris [Weinitschke 2005]

Subunits:
- tetramer (4 * 50000, SDS-PAGE, 4 * 49100, sequence calculation); Neptuniibacter caesariensis [Krejcik 2008]

Molecular weight:
- 190000 Da (gel filtration); Neptuniibacter caesariensis [Krejcik 2008]
- 196500 Da (sequence calculation); Neptuniibacter caesariensis [Krejcik 2008]
- 49100 Da (4 * 50000, SDS-PAGE, 4 * 49100, sequence calculation); Neptuniibacter caesariensis [Krejcik 2008]
- 50000 Da (4 * 50000, SDS-PAGE, 4 * 49100, sequence calculation); Neptuniibacter caesariensis [Krejcik 2008]

pH optimum:
- 7.5 (assay at); Rhodopseudomonas palustris [Denger 2004]
- 9; Neptuniibacter caesariensis [Krejcik 2008]
- 9 (assay at); Rhodopseudomonas palustris [Weinitschke 2005]

pH range:
- 7.2-10.5 (50% of maximal activity at pH 7.2, 70% at pH 8.0, and 80% at pH 9.5-10.5); Neptuniibacter caesariensis [Krejcik 2008]

Temperature optimum:
- 22 °C (assay at room temperature); Rhodopseudomonas palustris, Neptuniibacter caesariensis [Weinitschke 2005, Krejcik 2008]
- 30 °C (assay at); Rhodopseudomonas palustris [Denger 2004]

Stability:
- SafD is stable in Tris-HCl buffer, pH 9.0; Neptuniibacter caesariensis [Krejcik 2008]

Cloning:
- gene safD, DNA and amino acid sequence determination and analysis, genetic organization; Neptuniibacter caesariensis [Krejcik 2008]

Purification:
- native enzyme 610fold to homogeneity by anion exchange and hydrophobic interaction chromatography; Neptuniibacter caesariensis [Krejcik 2008]

Application:
- analysis (the enzyme is useful for determination of sulfoacetaldehyde concentrations); Rhodopseudomonas palustris [Weinitschke 2005]

Names used:
- the enzyme belongs to the NAD-dependent aldehyde dehydrogenase superfamily; Neptuniibacter caesariensis [Krejcik 2008]
- NAD-coupled sulfoacetaldehyde dehydrogenase; Rhodopseudomonas palustris [Weinitschke 2005, Denger 2004]
- SafD; Neptuniibacter caesariensis [Krejcik 2008]

References:
[Weinitschke 2005] Weinitschke, S.; von Rekowski, K.S.; Denger, K.; Cook, A.M. Sulfoacetaldehyde is excreted quantitatively by Acinetobacter calcoaceticus SW1 during growth with taurine as sole source of nitrogen (2005), Microbiology, 151, 1285-1290.
[Denger 2004] Denger, K.; Weinitschke, S.; Hollemeyer, K.; Cook, A.M. Sulfoacetate generated by Rhodopseudomonas palustris from taurine (2004), Arch. Microbiol., 182, 254-258.
[Krejcik 2008] Krejcik, Z.; Denger, K.; Weinitschke, S.; Hollemeyer, K.; Paces, V.; Cook, A.M.; Smits, T.H. Sulfoacetate released during the assimilation of taurine-nitrogen by Neptuniibacter caesariensis: purification of sulfoacetaldehyde dehydrogenase (2008), Arch. Microbiol., 190, 159-168.